TIM (TIMM9, TIMM10) complex, mitochondrial

Organism: Homo sapiens

Subunits
Mitochondrial import inner membrane translocase subunit Tim10 (TIMM10, UniProt P62072). Mitochondrial intermembrane chaperone that participates in the import and insertion of multi-pass transmembrane proteins into the mitochondrial inner membrane. May also be required for the transfer of beta-barrel precursors from the TOM complex to the sorting and assembly machinery (SAM complex) of the outer membrane. Acts as a chaperone-like protein that protects the hydrophobic precursors from aggregation and guide them through the mitochondrial intermembrane space.
Mitochondrial import inner membrane translocase subunit Tim9 (TIMM9, UniProt Q9Y5J7). Mitochondrial intermembrane chaperone that participates in the import and insertion of multi-pass transmembrane proteins into the mitochondrial inner membrane. May also be required for the transfer of beta-barrel precursors from the TOM complex to the sorting and assembly machinery (SAM complex) of the outer membrane. Acts as a chaperone-like protein that protects the hydrophobic precursors from aggregation and guide them through the mitochondrial intermembrane space.